CHAF1A: pathway-derived functional interactions
Reactome functional interaction network. Organism: Homo sapiens.

CHAF1A is acted on by [activation] BTG2.
CHAF1A is acted on by [expression control] BRCA1.
CHAF1A is functionally linked, without direction, to [predicted, same complex] ARID1A, SMARCC2.
CHAF1A is functionally linked, without direction, to [same complex] BAF53A, BAZ1B, RXRA, SUPT16H, TOP2B.
CHAF1A is functionally linked, without direction, to [same reaction] BTG1, MED1, SNW1.